Putrescine biosynthesis via agmatine pathway in Neisseria meningitidis serogroup A / serotype 4A (strain DSM 15465 / Z2491)

Class: Amine and polyamine biosynthesis

Sub-pathway: putrescine from agmatine
Step 1 of 1: Agmatinase, gene speB (NMA2016), UniProt P60653, EC 3.5.3.11
  agmatine + H2O = urea + putrescine [RHEA:13929]
  Cofactors: Mn(2+)
  Evidence for the pathway: by sequence model
